MNXR160609: Poly 3 hydroxyalkanoate polymerase

Reaction: C121 Medium chain length Polylydroxyalkanoate + CoA = Pre existent Polyhydroxyalkanoate granule + (R)-Hydroxydodecanoyl-5-en-CoA
Not balanced or not checked.
Compounds:
- C121 Medium chain length Polylydroxyalkanoate (MNXM1092038; biggM:C121aPHA)
- CoA (MNXM727276; chebi:57287), C21H32N7O16P3S, charge -4, SMILES CC(C)(COP(=O)([O-])OP(=O)([O-])OC[C@H]1O[C@@H](N2C=NC3=C2N=CN=C3N)[C@H](O)[C@@H]1OP(=O)([O-])[O-])[C@@H](O)C(=O)NCCC(=O)NCCS
- Pre existent Polyhydroxyalkanoate granule (MNXM1092425; biggM:PHAg)
- (R)-Hydroxydodecanoyl-5-en-CoA (MNXM6020; biggM:R_3hcddec5ecoa)

The same reaction in each source database:
- BiGG PHAP2C121 (Poly 3 hydroxyalkanoate polymerase): Coenzyme A + C121 Medium chain length Polylydroxyalkanoate = (R)-Hydroxydodecanoyl-5-en-CoA + Pre existent Polyhydroxyalkanoate granule
